# Eldelumab Drug Metabolism (SMP0128003)

Organism: Homo sapiens
Category: Metabolite Pathway / Metabolic

## Compounds and other labels in the diagram
Amino acids; Protein